Pathway figure: miRNAs regulating the MAPK signaling pathway
Paper: The Role and Mechanisms of miRNAs on Ovarian Granulosa Cells: A Literature Review. Siyu Chen, et al. Genes (Basel). 2026 Feb;17(2). PMC12940779, F3
Automatic matches of the figure's words to Homo sapiens gene names (unchecked): CDC42, RHO, BCL2A1, GLG1, SPRY2, IRS1, SRF, ATF2
Automatic matches of the figure's words to Mus musculus gene names (unchecked): ras, Cdc42, Rho, Glg1, Spry2, Irs1, Srf, Atf2

Caption: miRNAs regulating the MAPK signaling pathway. This schematic depicts an integrated network where external stimuli activate receptors to stimulate small GTPases (RAS, RAC, CDC42, RHO), initiating three convergent MAPK cascades. The ERK branch signals through RAF, the JNK branch through MEKK, and the p38 branch through TAK/ASK1, ultimately activating ERK, JNK, and p38 kinases, respectively. Multiple miRNAs exert inhibitory control: miR-664a-3p targets BCL2A1; miR-7a-2-3p targets Glg1; miR-146b-5p targets MAPK14; miR-27a targets SPRY2; miR-145 targets IRS1 and Crk1; miR-873-5p targets HO-1; miR-483-5p targets MAPK3; and miR-106a targets ASK1. These cascades coalesce on common transcription factors (TCF, AP1, SRF, ATF2) that orchestrate cell proliferation, differentiation, and stress responses
